A KEGG ortholog group

## Reactions catalysed
  2 (1R,6S)-6-Amino-5-oxocyclohex-2-ene-1-carboxylate <=> (1R,6R)-1,4,5,5a,6,9-Hexahydrophenazine-1,6-dicarboxylate + 2 H2O (R11493)
  2 (1R,6S)-6-Amino-5-oxocyclohex-2-ene-1-carboxylate <=> (1R,5aS,6R)-4a-Hydroxy-1,4,4a,5,5a,6,9,10a-octahydrophenazine-1,6-dicarboxylate + H2O (R11568)
  (1R,5aS,6R)-4a-Hydroxy-1,4,4a,5,5a,6,9,10a-octahydrophenazine-1,6-dicarboxylate <=> (1R,6R)-1,4,5,5a,6,9-Hexahydrophenazine-1,6-dicarboxylate + H2O (R11569)

## Pathways
  Phenazine biosynthesis (map00405)
  Metabolic pathways (map01100)
  Biosynthesis of secondary metabolites (map01110)
  Quorum sensing (map02024)

## Modules
  Pyocyanine biosynthesis, chorismate => pyocyanine (M00835)

The ortholog described above: phenazine biosynthesis protein
KEGG ortholog K20260
Symbol: phzA_B

## Genes in model organisms
  Pseudomonas aeruginosa PAO1: phzA2, phzB2, phzA1, phzB1

## References
  Mavrodi DV et al. A seven-gene locus for synthesis of phenazine-1-carboxylic acid by Pseudomonas fluorescens 2-79. J Bacteriol 180:2541-8 (1998) PMID:9573209
